Organism: Suncus murinus (Asian house shrew) (Musk shrew)

Member: Sucrase-isomaltase, intestinal, gene SI, UniProt O62653, EC 3.2.1.48, 3.2.1.10
  D-maltose + H2O = alpha-D-glucose + D-glucose [RHEA:68796]
  sucrose + H2O = beta-D-fructose + alpha-D-glucose [RHEA:33795]
  Hydrolysis of (1->6)-alpha-D-glucosidic linkages in some oligosaccharides produced from starch and glycogen by alpha-amylase, and in isomaltose.
  isomaltose + H2O = alpha-D-glucose + D-glucose [RHEA:68864]
  Regulation: The glucose produced is able to inhibit SI activity both competitively, at the active site, and uncompetitively, via allosteric interactions.
  Location: Apical cell membrane; Single-pass type II membrane protein
  Evidence for the pathway: by similarity

Pathway: Carbohydrate degradation in Suncus murinus (Asian house shrew) (Musk shrew).
